BC028528 mouse PMID:29999589
Organism: Mus musculus
Type: Gene Ontology causal activity model

Activities:
1. activity of BC028528 [PMID 29999589]
   occurs in: kidney epithelial cell [PMID 29999589]
   is causally upstream of or within epithelial cell proliferation involved in renal tubule morphogenesis [PMID 29999589]

2. activity of BC028528 [PMID 29999589]
   occurs in: right kidney [PMID 29999589]

3. activity of BC028528 [PMID 29999589]
   occurs in: left kidney [PMID 29999589]

4. activity of BC028528 [PMID 29999589]
   occurs in: kidney epithelial cell [PMID 29999589]

5. activity of BC028528 [PMID 29999589]
   is causally upstream of or within response to wounding [PMID 29999589]

6. activity of BC028528 [PMID 29999589]
   is causally upstream of or within phosphatidylinositol 3-kinase/protein kinase B signal transduction [PMID 29999589]
Other statements:
- BC028528
- epithelial cell proliferation involved in renal tubule morphogenesis
- kidney epithelial cell
- molecular_function

Gene products: BC028528